# sunA to bdbB operon

Organism: Bacillus subtilis 168
Source: SubtiWiki

Genes in order:
1. sunA (BSU_21480): sublancin 168 antimicrobial precursor peptide
2. sunT (BSU_21470): sublancin 168 lantibiotic ABC transporter
3. bdbA (BSU_21460): thiol-disulfide oxidoreductase
4. yolJ
5. bdbB (BSU_21440): thiol-disulfide oxidoreductase

Activated by: abh, yvrHb
Repressed by: abrB, dnaA, rok
